Pathway figure: Ras/MAPK signaling cascade and small molecule inhibition
Paper: Costello and Cardio-Facio-Cutaneous Syndromes: Moving Toward Clinical Trials in RASopathies. KATHERINE A. RAUEN, et al. Am J Med Genet C Semin Med Genet. ;0(2):136-146. PMC4145816, F1
Automatic matches of the figure's words to Homo sapiens gene names (unchecked): SOS1, GRB2, BRAF
Automatic matches of the figure's words to Mus musculus gene names (unchecked): ras, Sos1, Grb2, Braf

Caption: The Ras/MAPK signaling cascade and small molecule inhibition. Ras genes exist as a multigene family that encodes small GTPases. Ras is a critical signaling hub in the cell that is activated by receptor tyrosine kinases (RTK), G-protein-coupled receptors, cytokine receptors, and extracellular matrix receptors. Receptor activation recruits Growth factor receptor-bound protein 2 (Grb2), an adaptor protein, which recruits Son-of-sevenless homolog (SOS1) and Shp2 (the protein product of PTPN11, which encodes a non-receptor tyrosine phosphatase). Ras activation results in the activation of Raf (BRAF, CRAF, ARAF), the first MAPK kinase of the cascade. Raf phosphorylates and activates MEK (MEK1 and MEK2), which in turn phosphorylates and activates ERK (ERK1 and ERK2). Phosphorylated ERK is the ultimate effector of the MAPK cascade and exerts its function on several downstream molecules. Feedback loops (solid lines) exist within the pathway whereby activated ERK can inhibit at the level of the receptor, SOS and Raf. Potential therapeutics for CS (caused by heterozygous activating missense HRAS mutations) and CFC (caused by heterozygous mutations in BRAF, MEK1, or MEK2) include FTIs, BRAF inhibitors, and MEK inhibitors (dashed lines; ).
